# AP2-like factor, euAP2 lineage
KEGG ortholog K09284
Symbol: AP2

Functional classification:
- KEGG Orthology (KO) > Brite Hierarchies > Protein families: genetic information processing > Transcription factors
- Transcription factors > Eukaryotic type > Other transcription factors > AP2/ERF

Genes in model organisms:
- Arabidopsis thaliana (thale cress): RAP2.7, SNZ, SMZ, AP2, TOE2, TOE3
- Oryza sativa japonica (Japanese rice): 4334582, AP2-1, 4342787, AP2-5

References:
- Sakuma Y et al. DNA-binding specificity of the ERF/AP2 domain of Arabidopsis DREBs, transcription factors involved in dehydration- and cold-inducible gene expression. Biochem Biophys Res Commun 290:998-1009 (2002) doi:10.1006/bbrc.2001.6299
- Aukerman MJ and Sakai H. Regulation of flowering time and floral organ identity by a MicroRNA and its APETALA2-like target genes. Plant Cell 15:2730-41 (2003) doi:10.1105/tpc.016238
